Relations of Homo sapiens UBE3A in PhosphoSitePlus, through Pathway Commons

UBE3A has its phosphorylation controlled by PRKACA [PMID 26255772, 28559284, 28835500].